Organism: Homo sapiens

Steps, following the curated links (steps without a link are placed after those that make their inputs):

Reaction 1: Activated FGFR2 mutant-associated PI3K phosphorylates PIP2 to PIP3
Once recruited to the activated receptor, PI3K phosphorylates PIP2 to PIP3, leading to activation of AKT signaling. PI3K signaling has been demonstrated in ZMYM2-, FOP- and BCR-FGFR1 fusions (Chen, 2004; Demiroglu, 2001; Guasch, 2001), as well as downstream of a number of other FGFR mutants (see for instance, Byron, 2008; Kunii, 2008; Agazie, 2003; Takeda, 2007).
PIP2 [plasma membrane] + ATP [cytosol] -> PIP3 [plasma membrane] + ADP [cytosol]
Catalyst: Activated FGFR2 mutants:p-FRS2:GRB2:GAB1:PI3K [plasma membrane], 1-phosphatidylinositol-4,5-bisphosphate 3-kinase activity (active unit: PIK3CA) (EC 2.7.1.153)
Where:
  PIP2 = 1-phosphatidyl-1D-myo-inositol 4,5-bisphosphate(5-)
  PIP3 = 1-phosphatidyl-1D-myo-inositol 3,4,5-trisphosphate(7-)
  Activated FGFR2 mutants:p-FRS2:GRB2:GAB1:PI3K = complex of Activated FGFR2 mutants:p-FRS2:GRB2:GAB1:PIK3R1, PIK3CA
  Activated FGFR2 mutants:p-FRS2:GRB2:GAB1:PIK3R1 = complex of GRB2:GAB1:PIK3R1, Activated FGFR2 mutants:p-FRS2
  GRB2:GAB1:PIK3R1 = complex of GRB2:GAB1, PIK3R1
  GRB2:GAB1 = complex of GAB1, GRB2-1
  Activated FGFR2 mutants:p-FRS2 = complex of Activated FGFR2 mutants, p-6Y-FRS2(1-508)
  Activated FGFR2 mutants = any of Activated overexpressed FGFR2 dimers, Activated FGFR2 mutants with enhanced kinase activity, Activated FGFR2 ligand-independent mutants, Activated FGFR2b mutants with enhanced ligand binding, Activated FGFR2c mutants with enhanced ligand-binding, p-Y FGFR2 fusion dimers
  Activated overexpressed FGFR2 dimers = any of p-6Y-FGFR2b C3 variant dimer, Activated overexpressed FGFR2
  p-6Y-FGFR2b C3 variant dimer = complex of 2 p-6Y-FGFR2b C3 variant
  p-6Y-FGFR2b C3 variant: with O4'-phospho-L-tyrosine at 467, O4'-phospho-L-tyrosine at 587, O4'-phospho-L-tyrosine at 589, O4'-phospho-L-tyrosine at 657, O4'-phospho-L-tyrosine at 658, O4'-phospho-L-tyrosine at 734
  Activated overexpressed FGFR2 = complex of 2 p-8Y-FGFR2
  p-8Y-FGFR2: with 8 x O4'-phospho-L-tyrosine
  Activated FGFR2 mutants with enhanced kinase activity = any of Activated FGFR2 K660N mutant, Activated FGFR2 N549K mutant, Activated FGFR2 N549H mutant, Activated FGFR2 K660E mutant, Activated FGFR2 K660M mutant
  Activated FGFR2 K660N mutant = complex of 2 p-8Y-FGFR2 K660N
  p-8Y-FGFR2 K660N: with 8 x O4'-phospho-L-tyrosine
  Activated FGFR2 N549K mutant = complex of 2 p-8Y-FGFR2 N549K
  p-8Y-FGFR2 N549K: with 8 x O4'-phospho-L-tyrosine
  Activated FGFR2 N549H mutant = complex of 2 p-8Y-FGFR2 N549H
  p-8Y-FGFR2 N549H: with 8 x O4'-phospho-L-tyrosine
  Activated FGFR2 K660E mutant = complex of 2 p-8Y-FGFR2 K660E
  p-8Y-FGFR2 K660E: with 8 x O4'-phospho-L-tyrosine
  Activated FGFR2 K660M mutant = complex of 2 p-8Y-FGFR2 K660M
  p-8Y-FGFR2 K660M: with 8 x O4'-phospho-L-tyrosine
  Activated FGFR2 ligand-independent mutants = any of Activated FGFR2 S267C mutant, Activated FGFR2c W290G mutant, Activated FGFR2c S372C mutant, Activated FGFR2b S373C mutant, Activated FGFR2b S376C mutant, Activated FGFR2 W290C mutant, Activated FGFR2c Y375C mutant, Activated FGFR2 L764fs*4STOP mutant, Activated FGFR2b 382R mutant
  Activated FGFR2 S267C mutant = complex of 2 p-8Y-FGFR2 S267P
  p-8Y-FGFR2 S267P: with 8 x O4'-phospho-L-tyrosine
  Activated FGFR2c W290G mutant = complex of 2 p-8Y-FGFR2-1 W290G
  p-8Y-FGFR2-1 W290G: with O4'-phospho-L-tyrosine at 466, O4'-phospho-L-tyrosine at 586, O4'-phospho-L-tyrosine at 588, O4'-phospho-L-tyrosine at 656, O4'-phospho-L-tyrosine at 657, O4'-phospho-L-tyrosine at 733, O4'-phospho-L-tyrosine at 769, O4'-phospho-L-tyrosine at 779
  Activated FGFR2c S372C mutant = complex of 2 p-8Y-FGFR2-1 S372C
  p-8Y-FGFR2-1 S372C: with O4'-phospho-L-tyrosine at 466, O4'-phospho-L-tyrosine at 586, O4'-phospho-L-tyrosine at 588, O4'-phospho-L-tyrosine at 656, O4'-phospho-L-tyrosine at 657, O4'-phospho-L-tyrosine at 733, O4'-phospho-L-tyrosine at 769, O4'-phospho-L-tyrosine at 779
  Activated FGFR2b S373C mutant = complex of 2 p-8Y-FGFR2-3 S373C
  p-8Y-FGFR2-3 S373C: with O4'-phospho-L-tyrosine at 467, O4'-phospho-L-tyrosine at 587, O4'-phospho-L-tyrosine at 589, O4'-phospho-L-tyrosine at 657, O4'-phospho-L-tyrosine at 658, O4'-phospho-L-tyrosine at 734, O4'-phospho-L-tyrosine at 770, O4'-phospho-L-tyrosine at 780
  Activated FGFR2b S376C mutant = complex of 2 p-8Y-FGFR2-3 S376C
  p-8Y-FGFR2-3 S376C: with O4'-phospho-L-tyrosine at 467, O4'-phospho-L-tyrosine at 587, O4'-phospho-L-tyrosine at 589, O4'-phospho-L-tyrosine at 657, O4'-phospho-L-tyrosine at 658, O4'-phospho-L-tyrosine at 734, O4'-phospho-L-tyrosine at 770, O4'-phospho-L-tyrosine at 780
  Activated FGFR2 W290C mutant = complex of 2 p-8Y-FGFR2 W290C
  p-8Y-FGFR2 W290C: with 8 x O4'-phospho-L-tyrosine
  Activated FGFR2c Y375C mutant = complex of 2 p-8Y-FGFR2-1 Y375C
  p-8Y-FGFR2-1 Y375C: with O4'-phospho-L-tyrosine at 466, O4'-phospho-L-tyrosine at 586, O4'-phospho-L-tyrosine at 588, O4'-phospho-L-tyrosine at 656, O4'-phospho-L-tyrosine at 657, O4'-phospho-L-tyrosine at 733, O4'-phospho-L-tyrosine at 769, O4'-phospho-L-tyrosine at 779
  Activated FGFR2 L764fs*4STOP mutant = complex of 2 p-8Y-FGFR2(22-764)
  p-8Y-FGFR2(22-764): with 8 x O4'-phospho-L-tyrosine, Replacement of residues 764 to 766 by HNQ
  Activated FGFR2b 382R mutant = complex of 2 p-8Y-FGFR2b C382R
  p-8Y-FGFR2b C382R: with O4'-phospho-L-tyrosine at 467, O4'-phospho-L-tyrosine at 587, O4'-phospho-L-tyrosine at 589, O4'-phospho-L-tyrosine at 657, O4'-phospho-L-tyrosine at 658, O4'-phospho-L-tyrosine at 734, O4'-phospho-L-tyrosine at 770, O4'-phospho-L-tyrosine at 780
  Activated FGFR2b mutants with enhanced ligand binding = complex of p-8Y-FGFR2b dimers with enhanced ligand binding, HS, 2 FGFR2b mutant-binding FGFs
  p-8Y-FGFR2b dimers with enhanced ligand binding = any of p-8Y-FGFR2b P253R dimer, p-8Y-FGFR2b P252W dimer
  p-8Y-FGFR2b P253R dimer = complex of 2 p-8Y-FGFR2-3 P253R
  p-8Y-FGFR2-3 P253R: with O4'-phospho-L-tyrosine at 467, O4'-phospho-L-tyrosine at 587, O4'-phospho-L-tyrosine at 589, O4'-phospho-L-tyrosine at 657, O4'-phospho-L-tyrosine at 658, O4'-phospho-L-tyrosine at 734, O4'-phospho-L-tyrosine at 770, O4'-phospho-L-tyrosine at 780
  p-8Y-FGFR2b P252W dimer = complex of 2 p-8Y-FGFR2-3 S252W
  p-8Y-FGFR2-3 S252W: with O4'-phospho-L-tyrosine at 467, O4'-phospho-L-tyrosine at 587, O4'-phospho-L-tyrosine at 589, O4'-phospho-L-tyrosine at 657, O4'-phospho-L-tyrosine at 658, O4'-phospho-L-tyrosine at 734, O4'-phospho-L-tyrosine at 770, O4'-phospho-L-tyrosine at 780
  HS = heparan sulfate
  FGFR2b mutant-binding FGFs = any of FGF2(143-288), FGF6, FGF9, FGFR2b-binding FGFs
  FGFR2b-binding FGFs = any of FGF1, FGF3, FGF7, FGF10, FGF22
  Activated FGFR2c mutants with enhanced ligand-binding = complex of FGFR2c mutant binding FGFs, p-8Y-FGFR2c mutant dimers with enhanced ligand-binding, HS
  FGFR2c mutant binding FGFs = any of FGFR2c-binding FGFs, FGF7, FGF10
  FGFR2c-binding FGFs = any of FGF1, FGF2(143-288), FGF4, FGF5-1, FGF6, FGF8-1, FGF9, FGF16, FGF17-1, FGF18, FGF20, GalNAc-T178-FGF23(25-251)
  GalNAc-T178-FGF23(25-251): with O-(N-acetylamino)galactosyl-L-threonine at 178
  p-8Y-FGFR2c mutant dimers with enhanced ligand-binding = any of p-8Y-FGFR2c S252W dimer, p-8Y-FGFR2c P253R dimer, p-8Y-FGFR2c A315S dimer, p-8Y-FGFR2c A314S dimer, p-8Y-FGFR2c A315T dimer, p-8Y-FGFR2c A314D dimer
  p-8Y-FGFR2c S252W dimer = complex of 2 p-8Y-FGFR2-1 S252W
  p-8Y-FGFR2-1 S252W: with O4'-phospho-L-tyrosine at 466, O4'-phospho-L-tyrosine at 586, O4'-phospho-L-tyrosine at 588, O4'-phospho-L-tyrosine at 656, O4'-phospho-L-tyrosine at 657, O4'-phospho-L-tyrosine at 733, O4'-phospho-L-tyrosine at 769, O4'-phospho-L-tyrosine at 779
  p-8Y-FGFR2c P253R dimer = complex of 2 p-8Y-FGFR2-1 P253R
  p-8Y-FGFR2-1 P253R: with O4'-phospho-L-tyrosine at 466, O4'-phospho-L-tyrosine at 586, O4'-phospho-L-tyrosine at 588, O4'-phospho-L-tyrosine at 656, O4'-phospho-L-tyrosine at 657, O4'-phospho-L-tyrosine at 733, O4'-phospho-L-tyrosine at 769, O4'-phospho-L-tyrosine at 779
  p-8Y-FGFR2c A315S dimer = complex of 2 p-8Y-FGFR2-1 A315S mutant
  p-8Y-FGFR2-1 A315S mutant: with O4'-phospho-L-tyrosine at 466, O4'-phospho-L-tyrosine at 586, O4'-phospho-L-tyrosine at 588, O4'-phospho-L-tyrosine at 656, O4'-phospho-L-tyrosine at 657, O4'-phospho-L-tyrosine at 733, O4'-phospho-L-tyrosine at 769, O4'-phospho-L-tyrosine at 779
  p-8Y-FGFR2c A314S dimer = complex of 2 p-8Y-FGFR2c A314S mutant
  p-8Y-FGFR2c A314S mutant: with O4'-phospho-L-tyrosine at 466, O4'-phospho-L-tyrosine at 586, O4'-phospho-L-tyrosine at 588, O4'-phospho-L-tyrosine at 656, O4'-phospho-L-tyrosine at 657, O4'-phospho-L-tyrosine at 733, O4'-phospho-L-tyrosine at 769, O4'-phospho-L-tyrosine at 779
  p-8Y-FGFR2c A315T dimer = complex of 2 p-8Y-FGFR2-1 A315T
  p-8Y-FGFR2-1 A315T: with O4'-phospho-L-tyrosine at 466, O4'-phospho-L-tyrosine at 586, O4'-phospho-L-tyrosine at 588, O4'-phospho-L-tyrosine at 656, O4'-phospho-L-tyrosine at 657, O4'-phospho-L-tyrosine at 733, O4'-phospho-L-tyrosine at 769, O4'-phospho-L-tyrosine at 779
  p-8Y-FGFR2c A314D dimer = complex of 2 p-8Y-FGFR2c A314D
  p-8Y-FGFR2c A314D: with O4'-phospho-L-tyrosine at 466, O4'-phospho-L-tyrosine at 586, O4'-phospho-L-tyrosine at 588, O4'-phospho-L-tyrosine at 656, O4'-phospho-L-tyrosine at 657, O4'-phospho-L-tyrosine at 733, O4'-phospho-L-tyrosine at 769, O4'-phospho-L-tyrosine at 779
  p-Y FGFR2 fusion dimers = any of p-6Y FGFR2(2-822)-CIT(927-2027) fusion dimer, p-6Y FGFR2(22-767)-AHCYL1(108-530) fusion dimer, p-6Y FGFR2(22-767)-CCDC6(102-474) fusion dimer, p-6Y FGFR2(22-768)-BICC1(80-974) fusion dimer, p-6Y FGFR2(22-767)-AFF3(292-1226) fusion dimer, p-6Y FGFR2(22-767)-CASP7(1-303) fusion dimer, p-6Y FGFR2(22-767)-CCAR(51-923) fusion dimer, p-6Y FGFR2(22-767)-OFD1(38-1012) fusion dimer
  p-6Y FGFR2(2-822)-CIT(927-2027) fusion dimer = complex of 2 p-6Y-FGFR2(2-822)-CIT(927-2027) fusion
  p-6Y-FGFR2(2-822)-CIT(927-2027) fusion: with Insertion of residues 927 to 2027 at 768 from UniProt:O14578 CIT, O4'-phospho-L-tyrosine at 466, O4'-phospho-L-tyrosine at 586, O4'-phospho-L-tyrosine at 588, O4'-phospho-L-tyrosine at 656, O4'-phospho-L-tyrosine at 657, O4'-phospho-L-tyrosine at 733
  p-6Y FGFR2(22-767)-AHCYL1(108-530) fusion dimer = complex of 2 p-6Y-FGFR2(22-767)-AHCYL1(108-530) fusion
  p-6Y-FGFR2(22-767)-AHCYL1(108-530) fusion: with O4'-phospho-L-tyrosine at 466, O4'-phospho-L-tyrosine at 586, O4'-phospho-L-tyrosine at 588, O4'-phospho-L-tyrosine at 656, O4'-phospho-L-tyrosine at 657, O4'-phospho-L-tyrosine at 733, Insertion of residues 108 to 530 at 768 from UniProt:O43865 AHCYL1
  p-6Y FGFR2(22-767)-CCDC6(102-474) fusion dimer = complex of 2 p-6Y-FGFR2(22-767)-CCDC6(102-474) fusion
  p-6Y-FGFR2(22-767)-CCDC6(102-474) fusion: with Insertion of residues 102 to 474 at 768 from UniProt:Q16204 CCDC6, O4'-phospho-L-tyrosine at 466, O4'-phospho-L-tyrosine at 586, O4'-phospho-L-tyrosine at 588, O4'-phospho-L-tyrosine at 656, O4'-phospho-L-tyrosine at 657, O4'-phospho-L-tyrosine at 733
  p-6Y FGFR2(22-768)-BICC1(80-974) fusion dimer = complex of 2 p-6Y-FGFR2(22-768)-BICC1(80-974) fusion
  p-6Y-FGFR2(22-768)-BICC1(80-974) fusion: with Insertion of residues 80 to 974 at 769 from UniProt:Q9H694 BICC1, O4'-phospho-L-tyrosine at 466, O4'-phospho-L-tyrosine at 586, O4'-phospho-L-tyrosine at 588, O4'-phospho-L-tyrosine at 656, O4'-phospho-L-tyrosine at 657, O4'-phospho-L-tyrosine at 733
  p-6Y FGFR2(22-767)-AFF3(292-1226) fusion dimer = complex of 2 p-6Y-FGFR2(22-767)-AFF3(292-1226) fusion
  p-6Y-FGFR2(22-767)-AFF3(292-1226) fusion: with Insertion of residues 292 to 1226 at 768 from UniProt:P51826 AFF3, O4'-phospho-L-tyrosine at 466, O4'-phospho-L-tyrosine at 586, O4'-phospho-L-tyrosine at 588, O4'-phospho-L-tyrosine at 656, O4'-phospho-L-tyrosine at 657, O4'-phospho-L-tyrosine at 733
  p-6Y FGFR2(22-767)-CASP7(1-303) fusion dimer = complex of 2 p-6Y-FGFR2(22-767)-CASP7(1-303) fusion
  p-6Y-FGFR2(22-767)-CASP7(1-303) fusion: with Insertion of residues 1 to 303 at 768 from UniProt:P55210 CASP7, O4'-phospho-L-tyrosine at 466, O4'-phospho-L-tyrosine at 586, O4'-phospho-L-tyrosine at 588, O4'-phospho-L-tyrosine at 656, O4'-phospho-L-tyrosine at 657, O4'-phospho-L-tyrosine at 733
  p-6Y FGFR2(22-767)-CCAR(51-923) fusion dimer = complex of 2 p-6Y-FGFR2(22-767)-CCAR(51-923) fusion
  p-6Y-FGFR2(22-767)-CCAR(51-923) fusion: with Insertion of residues 51 to 923 at 768 from UniProt:Q8N163 CCAR2, O4'-phospho-L-tyrosine at 466, O4'-phospho-L-tyrosine at 586, O4'-phospho-L-tyrosine at 588, O4'-phospho-L-tyrosine at 656, O4'-phospho-L-tyrosine at 657, O4'-phospho-L-tyrosine at 733
  p-6Y FGFR2(22-767)-OFD1(38-1012) fusion dimer = complex of 2 p-6Y-FGFR2(22-767)-OFD1(38-1012) fusion
  p-6Y-FGFR2(22-767)-OFD1(38-1012) fusion: with Insertion of residues 38 to 1012 at 768 from UniProt:O75665 OFD1, O4'-phospho-L-tyrosine at 466, O4'-phospho-L-tyrosine at 586, O4'-phospho-L-tyrosine at 588, O4'-phospho-L-tyrosine at 656, O4'-phospho-L-tyrosine at 657, O4'-phospho-L-tyrosine at 733
  p-6Y-FRS2(1-508): with O4'-phospho-L-tyrosine at 436, O4'-phospho-L-tyrosine at 196, O4'-phospho-L-tyrosine at 306, O4'-phospho-L-tyrosine at 349, O4'-phospho-L-tyrosine at 392, O4'-phospho-L-tyrosine at 471
Evidence (PubMed): 18381441, 17505008, 14534538, 11689702, 18757403, 15448205, 11739186

Reaction 2: Activated FGFR2 mutants bind PLCG1
Although it has not been rigourously established, there is some evidence that PLC-gamma signaling may be activated after autophosphorylation of some FGFR mutants, analagous to the wild type receptor (see for instance, Hart, 2000; Chen, 2005; Cha, 2008; di Martino, 2009; Gartside, 2009; Cross, 2000; Hatch, 2006). The extent to which each of the mutants activates this pathway and to which proliferation and tumorigenesis relies on PLC-gamma dependent signaling, remains to be more firmly established.
Activated FGFR2 mutants + PIP3 + PLCG1 -> Activated FGFR2 mutants:PLCG1
Location: plasma membrane
Where:
  Activated FGFR2 mutants:PLCG1 = complex of PIP3, Activated FGFR2 mutants, PLCG1
Evidence (PubMed): 18337450, 19147536, 10918587, 16844695, 10652257, 16091734, 19749790

Reaction 3: Activated FGFR2 mutants phosphorylate PLCG1
By analogy with the wild-type pathway, PLC-gamma is presumed to be phosphorylated by activated FGFR mutants, resulting in PLC-gamma activation, stimulation of phosphatidyl inositol hydrolysis and generation of two second messengers, diacylglycerol and inositol (1,4,5) P3.
Activated FGFR2 mutants:PLCG1 [plasma membrane] + 4 ATP [cytosol] -> 4 ADP [cytosol] + Activated FGFR2 mutants:p-4Y-PLCG1 [plasma membrane]
Catalyst: Activated FGFR2 mutants:PLCG1 [plasma membrane], protein tyrosine kinase activity (EC 2.7.10.2)
Where:
  Activated FGFR2 mutants:p-4Y-PLCG1 = complex of Activated FGFR2 mutants, p-PLCG1
  p-PLCG1: with O4'-phospho-L-tyrosine at 472, O4'-phospho-L-tyrosine at 771, O4'-phospho-L-tyrosine at 783, O4'-phospho-L-tyrosine at 1253
Evidence (PubMed): 10579907
Followed by: step 4

Reaction 4: p-4Y-PLCG1 dissociates from activated FGFR2 mutants
Dissociation from the activated receptor quickly follows phosphorylation of PLC-gamma. Phosphorylated PLC-gamma catalyzes the hydrolysis of phosphatidylinositol(4, 5)bisphosphate to generate two second messengers, diacylglycerol and inositol (1,4,5) triphosphate.
Activated FGFR2 mutants:p-4Y-PLCG1 -> Activated FGFR2 mutants + p-PLCG1
Location: plasma membrane
Evidence (PubMed): 10579907

Reaction 5: Activated FGFR2 mutants bind FRS2
After activation, FGFR mutants are presumed to recruit FRS2 (also known as FRS2alpha). This has been demonstrated in some cases (see for instance Ahmed, 2008; Weiss, 2010; Dutt, 2008; Dutt, 2011; Cha, 2009; Qing, 2009; Bai, 2010 ) and is inferred to occur in others by analogy with the wild-type receptor.
Activated FGFR2 mutants + FRS2 -> Activated FGFR2 mutants:FRS2
Location: plasma membrane
Where:
  Activated FGFR2 mutants:FRS2 = complex of Activated FGFR2 mutants, FRS2
Evidence (PubMed): 21160078, 19381019, 20709759, 21666749, 18373495, 18552176, 19103595

Reaction 6: Activated FGFR2 mutants phosphorylate FRS2
After recruitment to activated FGFR mutants, FRS2 is believed to be phosphorylated, potentially on all 6 of the tyrosines phosphorylated by wild-type FGFRs. Phosphorylation of FRS2 by FGFR has been demonstrated in some cases (see for instance Qing, 2009; Bai, 2010; Ahmed, 2008; Raffioni, 1998) and is inferred to occur in others based on activation of downstream signaling modules (reviewed in Wesche, 2011; Turner and Grose, 2010).
Activated FGFR2 mutants:FRS2 [plasma membrane] + 6 ATP [cytosol] -> 6 ADP [cytosol] + Activated FGFR2 mutants:p-FRS2 [plasma membrane]
Catalyst: Activated FGFR2 mutants:FRS2 [plasma membrane], protein tyrosine kinase activity (EC 2.7.10.2)
Evidence (PubMed): 19381019, 21711248, 20709759, 21666749, 17505008, 18373495, 20094046, 9857065
Followed by: step 9

Reaction 7: Activated FGFR2 mutants:p-FRS2 binds GRB2-SOS1
Activation of FGFR mutants has in some cases been shown to result in phosphorylation of both FRS2 (also known as FRS2alpha) and ERK1/2, suggesting activation of the MAPK pathway through wild-type like recruitment of the GRB2-SOS1 complex (reviewed in Wesche, 2011; see for instance, Weiss, 2010; Dutt, 2011; Raffioni, 1998; Hart, 2000).
GRB2-1:SOS1 [cytosol] + Activated FGFR2 mutants:p-FRS2 [plasma membrane] -> FGFR2 mutants:p-FRS2:GRB2:SOS1 [plasma membrane]
Where:
  GRB2-1:SOS1 = complex of GRB2-1, SOS1
  FGFR2 mutants:p-FRS2:GRB2:SOS1 = complex of GRB2-1:SOS1, Activated FGFR2 mutants:p-FRS2
Evidence (PubMed): 21160078, 21711248, 21666749, 10918587, 9857065

Reaction 8: Activated FGFR2 mutants:p-FRS2:GRB2:SOS1 activates RAS nucleotide exchange
Activation of Erk1/2 downstream of FGFR mutants suggests that, as is the case for WT FGFR, FGFR mutant-associated SOS1 activates RAS nucleotide exchange from the inactive GDP-bound to the active GTP-bound state (see for instance, Weiss, 2010; Dutt, 2011; Raffioni, 1998; Cha, 2009; Hart, 2000; Turner, 2010; Kunii, 2008; Byron, 2008; Roidl, 2010; Chesi, 2001; Ronchetti, 2001; reviewed in Wesche, 2011).
p21 RAS:GDP [plasma membrane] + GTP [cytosol] -> GDP [cytosol] + p21 RAS:GTP [plasma membrane]
Catalyst: FGFR2 mutants:p-FRS2:GRB2:SOS1 [plasma membrane], guanyl-nucleotide exchange factor activity
Where:
  p21 RAS:GDP = complex of GDP, mature p21 RAS
  mature p21 RAS = any of S-Farn-Me-PalmS KRAS4A, S-Farn-Me PalmS NRAS, S-Farn-Me-2xPalmS HRAS, S-Farn-Me KRAS4B
  S-Farn-Me-PalmS KRAS4A: with S-farnesyl-L-cysteine methyl ester at 186, S-palmitoyl-L-cysteine at 180
  S-Farn-Me PalmS NRAS: with S-farnesyl-L-cysteine methyl ester at 186, S-palmitoyl-L-cysteine at 181
  S-Farn-Me-2xPalmS HRAS: with S-farnesyl-L-cysteine methyl ester at 186, S-palmitoyl-L-cysteine at 181, S-palmitoyl-L-cysteine at 184
  S-Farn-Me KRAS4B: with S-farnesyl-L-cysteine methyl ester at 185
  p21 RAS:GTP = complex of GTP, mature p21 RAS
Evidence (PubMed): 11157491, 21160078, 21711248, 21666749, 18381441, 19946327, 18757403, 11429702, 20179196, 9857065, 19103595

Reaction 9: Activated FGFR2 mutants:p-FRS2 binds GRB2:GAB1:PIK3R1
FGFR1-amplified cells derived from lung cancer patients show phosphorylation of AKT and S6, demonstrating the activation of the PI3K signaling pathway in these lines. Inhibition of FGFR1 phosphorylation by treatment with the in vitro reagent PD173074 did not abrogate the phosphorylation of these substrates, however, indicating that the PI3K pathway is not the major signaling pathway activated by amplified FGFR1 (Weiss, 2010; Dutt, 2011). Activation of the PI3K pathway has also been demonstrated downstream of other FGFR mutants (see for instance, Agazie, 2003; Kunii, 2008, Takeda, 2007; Byron, 2008; Demiroglu, 2001; Guasch, 2001; Chen, 2004); however not all mutants activate the PI3K pathway to the same extent and in the case of the rhabdomyosarcoma FGFR4 mutants K535 and E550, phosphorylation of AKT is actually reduced compared to wild-type signaling (Taylor, 2009).
GRB2:GAB1:PIK3R1 [cytosol] + Activated FGFR2 mutants:p-FRS2 [plasma membrane] -> Activated FGFR2 mutants:p-FRS2:GRB2:GAB1:PIK3R1 [plasma membrane]
Evidence (PubMed): 21160078, 21666749, 18381441, 17505008, 14534538, 11689702, 19809159, 15448205, 18757403, 11739186

Reaction 10: Activated FGFR2 mutants:p-FRS2:GRB2:GAB1:PIK3R1 binds PIK3CA
Activation of the PI3K pathway has been demonstrated downstream of a number of FGFR mutants (reviewed in Wesche, 2001; see for instance, Agazie, 2003; Kunii, 2008; Takeda, 2007; Chen, 2004; Demiroglu, 2001; Guasch, 2001; Byron, 2008), and is presumed to occur in a manner analogous to the wild-type receptor.
Activated FGFR2 mutants:p-FRS2:GRB2:GAB1:PIK3R1 [plasma membrane] + PIK3CA [cytosol] -> Activated FGFR2 mutants:p-FRS2:GRB2:GAB1:PI3K [plasma membrane]
Evidence (PubMed): 21711248, 17505008, 14534538, 11689702, 18757403, 15448205, 11739186

Participating genes (sub-pathways included) (45): 11581, CHEBI:156377, FGF1, FGF10, FGF16, FGF17, FGF18, FGF2, FGF20, FGF22, FGF23, FGF3, FGF4, FGF5, FGF6, FGF7, FGF8, FGF9, FGFR2, FRS2, GAB1, GRB2, GTF2F1, GTF2F2, HRAS, KRAS, NCBP1, NCBP2, NRAS, PIK3CA, PIK3R1, PLCG1, POLR2A, POLR2B, POLR2C, POLR2D, POLR2E, POLR2F, POLR2G, POLR2H, POLR2I, POLR2J, POLR2K, POLR2L, SOS1

Name of the pathway: Signaling by FGFR2 in disease
Reactome R-HSA-5655253

Parent pathway: Signaling by FGFR in disease
Contains the pathways:
- FGFR2 mutant receptor activation

The FGFR2 gene has been shown to be subject to activating mutations and gene amplification leading to a variety of proliferative and developmental disorders depending on whether these events occur in the germline or arise somatically. Activating FGFR2 mutations in the germline give rise to a range of craniosynostotic conditions including Pfeiffer, Apert, Jackson-Weiss, Crouzon and Beare-Stevensen Cutis Gyrata syndromes. These autosomal dominant skeletal disorders are characterized by premature fusion of several sutures in the skull, and in some cases also involve syndactyly (abnormal bone fusions in the hands and feet) (reviewed in Webster and Donoghue, 1997; Burke, 1998; Cunningham, 2007).
Activating FGFR2 mutations arising somatically have been linked to the development of gastric and endometrial cancers (reviewed in Greulich and Pollock, 2011; Wesche, 2011). Many of these mutations are similar or identical to those that contribute to the autosomal disorders described above. Notably, loss-of-function mutations in FGFR2 have also been recently described in melanoma (Gartside, 2009). FGFR2 may also contribute to tumorigenesis through overexpression, as FGFR2 has been identified as a target of gene amplification in gastric and breast cancers (Kunii, 2008; Takeda, 2007).
Evidence (PubMed): 21711248, 9538690, 18381441, 17505008, 19147536, 17552943, 21367659, 9154000